SBML model, repository KevinJChen/cellcollective: B cell differentiation

Publication: PMID 26751566

A dynamic model for the regulatory network that controls terminal B cell differentiation

Compartments: extracellular; cytosol

Species
- Ag [extracellular]: symbol S_1; fixed. Extracellular antigen
- IL-4 [extracellular]: symbol S_3; fixed. Interleukin 4, produced by T cells
- IL-21 [extracellular]: symbol S_7; fixed. Interleukin 21, produced by T cells. Promotes terminal B cell differentiation to plasma cells.
- IL-2 [extracellular]: symbol S_11; fixed. Interleukin-2. Produced by T cells. Involved in Germinal Center maintenance and cell proliferation.
- CD40L [extracellular]: symbol S_14; fixed. CD40 ligand
- AID [cytosol]: symbol S_2; initial 0; levels 0-1. Single-stranded DNA-specific cytidine deaminase. Involved in somatic hypermutation, gene conversion, and class-switch recombination in B-lymphocytes.
- STAT6 [cytosol]: symbol S_4; initial 0; levels 0-1. Signal transducer and activator of transcription 6
- IL-2R [cytosol]: symbol S_5; initial 0; levels 0-1. Interleukin 2 receptor
- ERK [cytosol]: symbol S_6; initial 0; levels 0-1. Serine/threonine kinase which acts as an essential component of the MAP kinase signal transduction pathway.
- NF-kB [cytosol]: symbol S_8; initial 0; levels 0-1. Transcription factor involved in signal transduction.
- IL-4R [cytosol]: symbol S_9; initial 0; levels 0-1. Interleukin 4 receptor
- BCR [cytosol]: symbol S_10; initial 0; levels 0-1. B cell receptor
- Pax5 [cytosol]: symbol S_12; initial 0; levels 0-1. Paired box protein Pax-5. Transcription factor, plays a key role in B cell differentiation.
- STAT5 [cytosol]: symbol S_13; initial 0; levels 0-1. Signal transducer and activator of transcription 5
- XBP1 [cytosol]: symbol S_15; initial 0; levels 0-1. X-box-binding protein 1. Functions as a transcription factor during endoplasmic reticulum stress by regulating the unfolded protein response. Involved in antibody production by plasma cells.
- STAT3 [cytosol]: symbol S_16; initial 0; levels 0-1. Signal transducer and activator of transcription 3
- IL-21R [cytosol]: symbol S_17; initial 0; levels 0-1. Interleukin 21 receptor.
- Bcl6 [cytosol]: symbol S_18; initial 0; levels 0-1. B-cell CLL/lymphoma 6
- Irf4 [cytosol]: symbol S_19; initial 0; levels 0-1. Interferon regulatory factor 4.
- Blimp1 [cytosol]: symbol S_20; initial 0; levels 0-1. PR domain containing 1, with ZNF domain. Transcriptional repressor, drives the maturation of B-lymphocytes into Ig secreting cells.
- CD40 [cytosol]: symbol S_21; initial 0; levels 0-1. Costimulatory receptor expressed on B cell surface. Mediates the direct contact between B and T cells.
- Bach2 [cytosol]: symbol S_22; initial 0; levels 0-1. BTB and CNC homology 1, basic leucine zipper transcription factor 2.Transcriptional regulator that acts as repressor or activator.

Logical rules
- AID [cytosol]: level 1 if S_8 = 1 and not (S_20 = 1) and S_12 = 1 or S_4 = 1 and not (S_20 = 1); otherwise 0
   inputs: NF-kB [cytosol] (activates), Blimp1 [cytosol] (inhibits), STAT6 [cytosol] (activates), Pax5 [cytosol] (inhibits)
   AID node is positively regulated by the presence of Pax5 in response to CD40 and IL-4 signals, transduced by NF-kappaB and STAT6 respectively. AID is active only if its inhibitor Blimp1 is absent.
- STAT6 [cytosol]: level 1 if S_9 = 1; otherwise 0
   inputs: IL-4R [cytosol] (activates)
   Activation of the IL-4R receptor induces STAT6 in response to IL-4 stimulation.
- IL-2R [cytosol]: level 1 if S_11 = 1; otherwise 0
   inputs: IL-2 [extracellular] (activates)
   The IL-2R node is induced by the input node IL-2, simulating the activation of the IL-2R receptor by IL-2 stimulation, a signal involved in differentiation of germinal center B cells.
- ERK [cytosol]: level 1 if S_10 = 1; otherwise 0
   inputs: BCR [cytosol] (activates)
   BCR cross-linking promotes ERK activation after Ag stimulation.
- NF-kB [cytosol]: level 1 if S_21 = 1; otherwise 0
   inputs: CD40 [cytosol] (activates)
   Activation of the CD40 receptor promotes the activation of the transcription factor NF-$\\kappa$B in response to CD40L stimulation.
- IL-4R [cytosol]: level 1 if S_3 = 1; otherwise 0
   inputs: IL-4 [extracellular] (activates)
   The IL-4 input node induces the IL-4R node simulating the activation of the IL-4R receptor activation by the cytokine IL-4 required for GC differentiation.
- BCR [cytosol]: level 1 if S_1 = 1; otherwise 0
   inputs: Ag [extracellular] (activates)
   BCR is activated and translocated by the presence of extracellular antigen inducing a intracellular signaling response
- Pax5 [cytosol]: level 1 if S_12 = 1 and (S_12 = 1 or not (S_19 = 1)) and not (S_20 = 1 or S_6 = 1) or not (S_20 = 1 or S_19 = 1 or S_6 = 1 or S_12 = 1); otherwise 0
   inputs: Blimp1 [cytosol] (inhibits), Irf4 [cytosol] (inhibits), ERK [cytosol] (inhibits), Pax5 [cytosol] (activates)
   Pax5 is maintained active by low levels of Irf4 and possibly by a positive regulatory circuit with Ebf1 that plays a key role during early B cell differentiation, included as a positive autoregulatory interaction. Pax5 is inhibited if Blimp1 or ERK are present.
- STAT5 [cytosol]: level 1 if S_5 = 1; otherwise 0
   inputs: IL-2R [cytosol] (activates)
   Activation of the IL-2R receptor by IL-2 induces STAT5 activation.
- XBP1 [cytosol]: level 1 if S_20 = 1 and not (S_12 = 1); otherwise 0
   inputs: Blimp1 [cytosol] (activates), Pax5 [cytosol] (inhibits)
   XBP1 is activated by Blimp1 if the suppressor Pax5 is absent.
- STAT3 [cytosol]: level 1 if S_17 = 1; otherwise 0
   inputs: IL-21R [cytosol] (activates)
   IL-21 signals are transduced by STAT3, represented in the model as a positive interaction of the IL-21R receptor with STAT3.
- IL-21R [cytosol]: level 1 if S_7 = 1; otherwise 0
   inputs: IL-21 [extracellular] (activates)
   The IL-21R receptor is induced by IL-21, a signal required for differentiation toward plasma cells.
- Bcl6 [cytosol]: level 1 if S_18 = 1 and S_12 = 1 and not (S_19 = 1 or S_20 = 1 or S_6 = 1) or S_13 = 1 and not (S_19 = 1 or S_20 = 1 or S_6 = 1) or S_4 = 1 and not (S_19 = 1 or S_20 = 1 or S_6 = 1); otherwise 0
   inputs: STAT5 [cytosol] (activates), Bcl6 [cytosol] (activates), Blimp1 [cytosol] (inhibits), Irf4 [cytosol] (inhibits), ERK [cytosol] (inhibits), STAT6 [cytosol] (activates), Pax5 [cytosol] (activates)
   The node Bcl6 is induced in response to IL-2 and IL-4, transduced by STAT5 and STAT6 respectively. Its activation depends on the presence of Pax5, and on the mechanisms maintaining its own expression. Bcl6 node is repressed if either the nodes Blimp1, Irf4 or ERK are active.
- Irf4 [cytosol]: level 1 if S_8 = 1 or S_19 = 1 and not (S_18 = 1) or S_20 = 1 and not (S_18 = 1); otherwise 0
   inputs: NF-kB [cytosol] (activates), Bcl6 [cytosol] (inhibits), Blimp1 [cytosol] (activates), Irf4 [cytosol] (activates)
   Irf4 is induced in response to CD40L signals, transduced by the node NF-kappaB. Irf4 regulates its own activation and is positively regulated by Blimp1 if its inhibitor Bcl6 is off.
- Blimp1 [cytosol]: level 1 if S_16 = 1 and not (S_12 = 1 or S_18 = 1 or S_22 = 1) or S_19 = 1 and (not (S_18 = 1) or not (S_22 = 1) or not (S_12 = 1)) and not (S_12 = 1 or S_18 = 1 or S_22 = 1) or S_6 = 1 and not (S_12 = 1 or S_18 = 1 or S_22 = 1); otherwise 0
   inputs: Bcl6 [cytosol] (inhibits), Irf4 [cytosol] (activates), ERK [cytosol] (activates), Bach2 [cytosol] (inhibits), STAT3 [cytosol] (activates), Pax5 [cytosol] (inhibits)
   Blimp1 is activated by Irf4 if all its inhibitors, Pax5, Bcl6 and Bach2 are inactive. Blimp1 is induced by Ag and IL-21 which are transduced by ERK and STAT3, respectively.
- CD40 [cytosol]: level 1 if S_14 = 1; otherwise 0
   inputs: CD40L [extracellular] (activates)
   The CD40 node is activated by the input node CD40L simulating the direct contact of B with T cells mediated by the union of the CD40 receptor with its ligand CD40L.
- Bach2 [cytosol]: level 1 if S_12 = 1 and not (S_20 = 1); otherwise 0
   inputs: Blimp1 [cytosol] (inhibits), Pax5 [cytosol] (activates)
   Bach2 node is activated if its positive regulator Pax5 is active and the suppressor Blimp1 is absent.